MNXR196895: reaction in the MetaNetX namespace

Reaction: 2-Methyl-3-n-amyl-pyrrole (MNXM1100880) + 4-Hydroxy-2,2'-bipyrrole-5-carbaldehyde (MNXM147386) + ATP (MNXM3) = norprodigiosin (MNXM1368288) + H(+) (MNXM1) + ADP (MNXM40333) + phosphate (MNXM9)
Mass and charge balanced.
Compounds:
- 2-Methyl-3-n-amyl-pyrrole (MNXM1100880; keggC:C21572), C10H17N, charge 0, SMILES CCCCCC1=C(C)NC=C1
- 4-Hydroxy-2,2'-bipyrrole-5-carbaldehyde (MNXM147386; chebi:182500), C9H8N2O2, charge 0, SMILES O=CC1=C(O)C=C(C2=CC=CN2)N1
- ATP (MNXM3; chebi:30616), C10H12N5O13P3, charge -4, SMILES NC1=NC=NC2=C1N=CN2[C@@H]1O[C@H](COP(=O)([O-])OP(=O)([O-])OP(=O)([O-])[O-])[C@@H](O)[C@H]1O
- norprodigiosin (MNXM1368288; metacycM:CPD-16993), C19H23N3O, charge 0, SMILES CCCCCC1=C/C(=C/C2=C(O)C=C(C3=CC=CN3)N2)N=C1C
- H(+) (MNXM1; mnx:PROTON), H, charge 1, SMILES [H+]
- ADP (MNXM40333; chebi:456216), C10H12N5O10P2, charge -3, SMILES NC1=NC=NC2=C1N=CN2[C@@H]1O[C@H](COP(=O)([O-])OP(=O)([O-])[O-])[C@@H](O)[C@H]1O
- phosphate (MNXM9; chebi:43474), HO4P, charge -2, SMILES [H]OP(=O)([O-])[O-]

The same reaction in each source database:
- MetaCyc RXN-15788: 4-hydroxy-2,2'-bipyrrole-5-carbaldehyde + 2-methyl-3-pentyl-1H-pyrrole + ATP = norprodigiosin + ADP + phosphate + H+
